Reaction: (2R)-homocitrate (MNXM1363997) = cis-homoaconitate (MNXM920) + H2O (WATER)
Mass and charge balanced.
Compounds:
- (2R)-homocitrate (MNXM1363997; chebi:58884), C7H7O7, charge -3, SMILES O=C([O-])CC[C@@](O)(CC(=O)[O-])C(=O)[O-]
- cis-homoaconitate (MNXM920; chebi:58174), C7H5O6, charge -3, SMILES O=C([O-])/C=C(/CCC(=O)[O-])C(=O)[O-]
- H2O (WATER; mnx:WATER), H2O, charge 0, SMILES [H]O[H]

The same reaction in each source database:
- KEGG: (R)-2-Hydroxybutane-1,2,4-tricarboxylate <=> (Z)-But-1-ene-1,2,4-tricarboxylate + H2O
- MetaCyc: (2R)-homocitrate => cis-homoaconitate + H2O
- Rhea: (2R)-homocitrate = cis-homoaconitate + H2O
- ModelSEED: Homocitrate = H2O + cis-Homoaconitate
- ModelSEED: 3 H+ + Homocitrate = H2O + 3-carboxyhex-2-enedioate

Names: (R)-2-hydroxybutane-1,2,4-tricarboxylate hydro-lyase; 2-Hydroxybutane-1,2,4-tricarboxylate hydro-lyase; (R)-2-hydroxybutane-1,2,4-tricarboxylate hydro-lyase [(1R,2S)-1-hydroxybutane-1,2,4-tricarboxylate-forming]; R03444; methanogen HACN; methanogen homoaconitase; 2-methylcitrate dehydratase; U49
EC numbers: 4.2.1.-; 4.2.1.114 (methanogen homoaconitase)
Source identifiers: KEGG R03444, MetaCyc RXN3O-1983, Rhea 26101, ModelSEED rxn02466, ModelSEED rxn30206
MetaNetX MNXR198489
